Organism: Homo sapiens

Steps in order:

(1) Oxidation/reduction
2-Oxo-glutaric acid + TPP => CO2 + 3-Carboxy-1-hydroxypropyl-ThPP
Location: cell
Catalysed by: OGDH
Where:
  TPP = thiamine(1+) diphosphate
  3-Carboxy-1-hydroxypropyl-ThPP = 3-carboxy-1-hydroxypropylthiamine diphosphate
Follows, from another pathway: NAD+ + Isocitric acid = NADH + 2-Oxo-glutaric acid + CO2 ( Citrate cycle )
Followed by: step 2

(2) Oxidation/reduction
3-Carboxy-1-hydroxypropyl-ThPP + Lipoamide => S-Succinyl-dihydro-lipoamide + TPP
Location: cell
Catalysed by: OGDH
Where:
  S-Succinyl-dihydro-lipoamide = S(8)-succinyldihydrolipoamide
Follows, from another pathway: NAD+ + Dihydro-lipoamide = NADH + Lipoamide ( Citrate cycle )

Participating genes (1): OGDH

Pathway: 2-oxoglutarate + [dihydrolipoyllysine-residue succinyltransferase] lipoyllysine = [dihydrolipoyllysine-residue succinyltransferase] S-succinyldihydrolipoyllysine + CO2 ( Citrate cycle )
INOH (Pathway Commons 12) IEV_0002763